Text mining of the figure suggests these Homo sapiens genes: HBEGF, TGFA, GRB2
Text mining of the figure suggests these Mus musculus genes: Hbegf, Tgfa, Grb2, ras

Caption: An overview of the EGFR-axis pathway that contributes to cyst formation and progressive enlargement in ADPKD and ARPKD. Abnormal expression and apical localization of the EGF receptors in the presence of increased ligand availability due to increased activity of matrix metalloproteinase (MMP) establishes an autocrine/paracrine cycle that drives cellular proliferation. Ligand binding leads to the formation of homodimers or heterodimers that initiates autophosphorylation and activates the MAPK pathway resulting in proliferation.
Paper: Pathophysiology of childhood polycystic kidney diseases: new insights into disease-specific therapy. William E. Sweeney, et al. Pediatr Res. 2014 Jan;75(0):148-157. PMC3953890, F1
Pathway figure: EGFR-axis pathway that contributes to cyst formation and progressive enlargement in ADPKD and ARPKD
